Ortholog: acyl-lipid (11-3)-desaturase
KEGG ortholog K21732
Symbol: SLD
EC: 1.14.19.4

[Functional classification]
KEGG Orthology (KO) > Not Included in Pathway or Brite > Unclassified: metabolism > Enzymes with EC numbers
Enzymes > 1. Oxidoreductases > 1.14  Acting on paired donors, with incorporation or reduction of molecular oxygen > 1.14.19  With oxidation of a pair of donors resulting in the reduction of O2 to two molecules of water > 1.14.19.4  acyl-lipid (11-3)-desaturase

[References]
Wallis JG and Browse J. The Delta8-desaturase of Euglena gracilis: an alternate pathway for synthesis of 20-carbon polyunsaturated fatty acids. Arch Biochem Biophys 365:307-16 (1999) doi:10.1006/abbi.1999.1167
Zhou XR et al. Isolation and characterization of genes from the marine microalga Pavlova salina encoding three front-end desaturases involved in docosahexaenoic acid biosynthesis. Phytochemistry 68:785-96 (2007) doi:10.1016/j.phytochem.2006.12.016
